Organism: Homo sapiens

Regulation collected from pathway and interaction resources:
1. AR (Androgen receptor) regulates transcription of [this gene product] [HTRIdb; PMID 20610535]

Target: LINC02872
Identifier: A2RU37
Protein name: Uncharacterized protein encoded by LINC02872